MNXR119840: reaction in the MetaNetX namespace

Reaction: andilesin B (MNXM148077) + a reduced two electron carrier (MNXM36) = andilesin C (MNXM148078) + Acceptor (MNXM8975)
Not balanced or not checked.
Compounds:
- andilesin B (MNXM148077; chebi:223328), C25H30O5, charge 0, SMILES CC1(C)OC(=O)C=C[C@@]2(C)[C@H]1CC[C@@]13C[C@@]4(C)C=C5C(=O)OC[C@]51[C@@](C)(C[C@@H]23)C4=O
- a reduced two electron carrier (MNXM36; metacycM:Donor-H2), H4*, charge 0, SMILES [H][*]([H])([H])[H]
- andilesin C (MNXM148078; chebi:223334), C25H32O5, charge 0, SMILES CC1(C)OC(=O)C=C[C@@]2(C)[C@H]1CC[C@@]13C[C@@]4(C)C[C@@H]5C(=O)OC[C@]51[C@@](C)(C[C@@H]23)C4=O
- Acceptor (MNXM8975; keggC:C00028)
EC numbers: 1.1.99; 1.1.99.-

The same reaction in each source database:
- MetaCyc RXN-16092: andilesin B + a reduced two electron carrier => andilesin C + an oxidized electron carrier
- ModelSEED rxn40569: Donor-H2 + andilesin B = Acceptor + andilesin C
